A KEGG ortholog group

[Reactions catalysed]
* L-Tyrosine + H2O <=> Phenol + Pyruvate + Ammonia (R00728)

[Pathways]
* Tyrosine metabolism (map00350)

[Functional classification]
* Enzymes > 4. Lyases > 4.1  Carbon-carbon lyases > 4.1.99  Other carbon-carbon lyases > 4.1.99.2  this ortholog

Name of this ortholog: tyrosine phenol-lyase
KEGG ortholog K01668
EC: 4.1.99.2

[Cross-references]
* GO: 0050371

[References]
* Antson AA et al. Three-dimensional structure of tyrosine phenol-lyase. Biochemistry 32:4195-206 (1993) PMID:7916622
